Reaction: H2O + GGGG-beta-CNP <-> 2-Chloro-4-nitrophenol + GGGG (SABIO-RK)

Bacteroides ovatus: xyloglucan-specific endo-beta-1,4-glucanase (EC 3.2.1.151), BACOVA_02653 (A7LXT7). Source: A discrete genetic locus confers xyloglucan metabolism in select human gut Bacteroidetes (PMID 24463512).
  - GGGG-beta-CNP + H2O => 2-Chloro-4-nitrophenol + GGGG; rate law Michaelis-Menten; recombinant; pH 6, 37 °C; Km(GGGG-beta-CNP) 0.00359 ± 0.00127 M, concentration(GGGG-beta-CNP) 0 to 0.004 M, concentration(unknown compound) 2e-07 to 2e-06 M, kcat 0.12 ± 0.025 s^-1, kcat/Km(GGGG-beta-CNP) 34 M^-1 s^-1